Regulated operon: spoIVA
Organism: Bacillus subtilis 168
Source: DBTBS 4.1

Genes
Genes Synonyms Direction Genome position Function COG ID
spoIVA spoVP - 2386195..2387673

spoIVA-BAC  

Operon evidence: Northern blotting (1.6 kb transcript)
Reference: Roels S, et al. (1992), Stevens CM, et al. (1992)
Comments: Significance of the second stem-loop is unknown.

Promoters

Binding factor Regulation Location Absolute position Binding seq.(cis-element) Experimental evidence
SigE Promoter -40:+4 2387735..2387778 GATGTCATATTCAAATAGGACAACGTCATACACATATAGTGTCC Roels S, et al. (1992): NB RG DB OV PE
SigE Promoter -38:+4 2387822..2387863 AAAGGAATGAACCTTTCTCCCTTGCATACAAATAGGGAGAAA Roels S, et al. (1992): NB RG DB OV PE
SpoIIID Negative ND ND ND Eichenberger P, et al. (2004): GS AR

Terminator

Terminator sequence Absolute position Position from stop codon Free energy [kcal/mol] Downstream of
CGGTAGACCTCTTTATAGAATGGGAGGTCTTTTTTCTTTGCTCT
     >>>>>>>>        <<<<<<<<
2386163..2386186
9..32
-12.2
spoIVA
GAAATTCTTCACTTTGTTGGACAAACATTCCTCAGAGTGCAGTTTTTCTTAAAAAGC
      >>>>>>>>>>>>>>>       <<<<<<<<<<<<<<
2385960..2385995
200..235
-13.9
spoIVA
